Sodium Chloride
Arion lusitanicus, Comparative Toxicogenomics Database, MeSH D012965

Effects on cell and tissue processes:
- [flunisolide co-treated with Sodium Chloride] results in increased positive regulation of mucus secretion, in Body Regions (PMID 21132841)
- Sodium Chloride results in increased positive regulation of mucus secretion, in Body Regions (PMID 21132841)
